Type: protein
Organism: Homo sapiens

Curated causal relations that act on it:
1. EFR3A (Protein EFR3 homolog A) up-regulates the quantity of [this protein] by binding.
  Evidence (PMID 34504076; Homo sapiens, HEK-293 cell): [this protein] is recruited to plasma membrane by the adapter protein EFR3, which has two isoforms, EFR3A and EFR3B
2. EFR3B (Protein EFR3 homolog B) up-regulates the quantity of [this protein] by binding.
  Evidence (PMID 34504076; Homo sapiens, HEK-293 cell): [this protein] is recruited to plasma membrane by the adapter protein EFR3, which has two isoforms, EFR3A and EFR3B

Regulated entity: PI4KA
Identifier: P42356
Protein name: Phosphatidylinositol 4-kinase alpha